Pathway figure: Dark side of mRNA translation and the translation machinery in glioblastoma
Paper: The dark side of mRNA translation and the translation machinery in glioblastoma. Angélica Montiel-Dávalos, et al. Front Cell Dev Biol. 2023;11:1086964. PMC10042294, F2
Text mining of the figure suggests these Homo sapiens genes: CRK, MAPK14, MAPK1, AIMP2, GRAP2, AHSA1, POLDIP2, MAPK11, MAPK12, MAPK13, ATP7A, MKNK1, MKNK2, PABPC1, PIK3CA, PIK3CB, PIK3CD, PIK3CG, PIK3R3, PIK3R4, PIK3R5, PIK3R6, PIK3R1, PIK3R2, AKT1, AKT2, AKT3, MTOR, RPTOR

Caption: The transduction cascades signaling to translation initiation. (A) The MAPK pathway. (B) The PI3K/AKT/mTOR pathway.
